Organism: Amaranthus hypochondriacus (Prince-of-Wales feather) (Amaranthus hybridus var. hypochondriacus)

Member: NAD-dependent malic enzyme, mitochondrial, UniProt P37224, EC 1.1.1.39
  (S)-malate + NAD(+) = pyruvate + CO2 + NADH [RHEA:12653]
  Cofactors: Mg(2+), Mn(2+)
  Location: Mitochondrion matrix
Member: Phosphoenolpyruvate carboxylase, UniProt Q43299, EC 4.1.1.31
  oxaloacetate + phosphate = phosphoenolpyruvate + hydrogencarbonate [RHEA:28370]
  Cofactors: Mg(2+)
  Regulation: By light-reversible phosphorylation.
  Location: Cytoplasm
  Function: Through the carboxylation of phosphoenolpyruvate (PEP) it forms oxaloacetate, a four-carbon dicarboxylic acid source for the tricarboxylic acid cycle.

Pathway: C4 acid pathway (photosynthesis) in Amaranthus hypochondriacus (Prince-of-Wales feather) (Amaranthus hybridus var. hypochondriacus).
